Selenocysteinyl-tRNA(Sec) biosynthesis in Wolbachia sp. subsp. Brugia malayi (strain TRS)

Class: Aminoacyl-tRNA biosynthesis

Sub-pathway: L-seryl-tRNA(Sec) from L-serine and tRNA(Sec)
Step 1 of 1: Serine--tRNA ligase, gene serS (Wbm0464), UniProt Q5GSH2, EC 6.1.1.11
  tRNA(Ser) + L-serine + ATP = L-seryl-tRNA(Ser) + AMP + diphosphate + H(+) [RHEA:12292]
  tRNA(Sec) + L-serine + ATP = L-seryl-tRNA(Sec) + AMP + diphosphate + H(+) [RHEA:42580]
  Location: Cytoplasm
  Function: Catalyzes the attachment of serine to tRNA(Ser). Is also able to aminoacylate tRNA(Sec) with serine, to form the misacylated tRNA L-seryl-tRNA(Sec), which will be further converted into selenocysteinyl-tRNA(Sec).
  Evidence for the pathway: by sequence model
